Organisms with evidence: Streptomyces noursei ATCC 11455
Source: MetaCyc
The source copy stores no step order; order and directions below are inferred from shared metabolites.

Reactions in order:
1. acetyl-CoA + 15 malonyl-CoA + 3 (S)-methylmalonyl-CoA + 19 NADPH + 37 H+ => decarboxy-dehydroxy-demycosaminyl-nystatin + 19 coenzyme A + 18 CO2 + 8 H2O + 19 NADP+ (EC 2.3.1.-)
   enzyme: Nys PKS complex [Streptomyces noursei ATCC 11455], encoded by nysA (Q9L4W5) + nysB (Q9L4W4) + nysC (Q9L4W3) + nysI (Q9L4X3) + nysJ (Q9L4X2) + nysK (Q9L4X1)
2. decarboxy-dehydroxy-demycosaminyl-nystatin + oxygen + NADPH + H+ => decarboxy-demycosaminyl-nystatin + H2O + NADP+ (EC 1.14.13.-)
   enzyme: nystatin aglycone 10-hydroxylase [Streptomyces noursei ATCC 11455], encoded by nysL (Q9L4X0)
3. decarboxy-demycosaminyl-nystatin + 3 NADPH + 2 H+ + 3 oxygen => demycosaminyl-nystatin + 3 NADP+ + 4 H2O (EC 1.14.13.-)
   enzyme: nystatin aglycone 16-oxygenase [Streptomyces noursei ATCC 11455], encoded by nysN (Q9L4W8)
4. GDP-mycosamine + demycosaminyl-nystatin => nystatin A1 + GDP + H+ (EC 2.4.1.-)
   enzyme: mycosaminyltranferase [Streptomyces noursei ATCC 11455], encoded by nysDI (Q9L4W6)

Genes (9): nysA, nysB, nysC, nysI, nysJ, nysK, nysL, nysN, nysDI

This is the pathway nystatin biosynthesis

Identifier: PWY-7624
Pathway class: Macrolide Antibiotic Biosynthesis
Expected taxonomic range: Streptomycetaceae
